Organism: Homo sapiens
EC: 1.1.1.1, 1.1.1.105, 1.1.1.90
Location: Cytoplasm
General function: Involved in zinc ion binding
Domains: ADH_zinc_N (PF00107), ADH_N (PF08240)

## Reactions
An alcohol + NAD = an aldehyde or ketone + NADH (experimental data)
Primary alcohol + NAD = Aldehyde + NADH+Hydrogen Ion (experimental data; R00623)
reaction R00754 (experimental data)
reaction R02124 (experimental data)
reaction R04880 (experimental data)
reaction R07105 (experimental data)
reaction R08281 (experimental data)
reaction R08306 (experimental data)
reaction R08310 (experimental data)

## Associated metabolites
NAD; NADH; Choline; Ethanol (PMID 21329681, 21166830, 19618839, 18688716); Glycerol (PMID 17139284, 17016423, 10592235); NADP; NADPH; Vitamin A; 3,4-Dihydroxyphenylglycol; Acetaldehyde; Betaine aldehyde; Zinc; Retinal; Water; 9-cis-Retinal; 3,4-Dihydroxymandelaldehyde; 3a,7a-Dihydroxy-5b-cholestan-26-al; Propyl alcohol; 1-Butanol; Isobutanol; 1-Pentanol; 1-Hexanol; Isopropyl alcohol; Fomepizole (PMID 1590750, 11391066, 2573502, 19458366, 16871118, 16946442); Hydrogen Ion; Chloral hydrate; 2,2,2-Trichloroethanol; Aldophosphamide; Alcophosphamide; 2-Phenyl-1,3-propanediol monocarbamate; 3-Carbamoyl-2-phenylpropionaldehyde; 4-Hydroxy-5-phenyltetrahydro-1,3-oxazin-2-one; 5-Phenyl-1,3-oxazinane-2,4-dione

## Pathways
Celecoxib Action Pathway (SMP00096); Celecoxib Metabolism Pathway (SMP00644); Chemical carcinogenesis - DNA adducts (map05204); Disulfiram Action Pathway (SMP00429); Drug metabolism - cytochrome P450 (map00982); Ethanol Degradation (SMP00449); fatty acid metabolism; Glycolysis / Gluconeogenesis (map00010); Metabolism of xenobiotics by cytochrome P450 (map00980); Retinol metabolism (map00830); Tyrosine metabolism (map00350)

## Gene Ontology
Biological process: xenobiotic metabolic process; ethanol oxidation
Cellular component: cytosol
Function: cation binding; catalytic activity; oxidoreductase activity; zinc ion binding; transition metal ion binding; binding; metal ion binding; ion binding
Molecular function: alcohol dehydrogenase activity, zinc-dependent; zinc ion binding; metal ion binding; nucleotide binding
Process: oxidation reduction; metabolic process

## References
PMID 15489334, PMID 2986130, PMID 3000832, PMID 2935533, PMID 2935875, PMID 2679216, PMID 2547609, PMID 6391920, PMID 3397059, PMID 6374651, PMID 3619918, PMID 1896463, PMID 8201622, PMID 8663387, PMID 11274460, PMID 10733556

Protein: Alcohol dehydrogenase 1B (gene ADH1B, UniProt P00325, HMDBP00782, locus 4q23); also called Alcohol dehydrogenase subunit beta